TJP2
Organism: Homo sapiens

Complexes listed under this subunit:
- TJP2 x2 [PDB; PDB:2osg, PDB:3e17]